2',7-Dihydroxy-4',5'-methylenedioxyisoflavone (cpd30751) in ModelSEED biochemistry

formula C16H9O6, charge -1, mass 298.0; SMILES O=c1c(-c2cc3c(cc2O)OCO3)coc2cc([O-])ccc12; InChIKey WMDDXGLVVGBJSO-UHFFFAOYSA-M

Synonyms: 2',7-dihydroxy-3',4'-methylenedioxyisoflavone; 2'-hydroxypseudobaptigenin

KEGG C16226; MetaCyc CPD-3629

Formed in:
- NADPH + O2 + H+ + Pseudobaptigenin => H2O + NADP + 2',7-Dihydroxy-4',5'-methylenedioxyisoflavone (rxn23877, EC 1.14.13.53)
- NADP + (-)-Sophorol <=> NADPH + 2 H+ + 2',7-Dihydroxy-4',5'-methylenedioxyisoflavone (rxn38373, EC 1.3.1.45)
- O2 + Pseudobaptigenin + Reduced flavin <=> H2O + H+ + Flavin + 2',7-Dihydroxy-4',5'-methylenedioxyisoflavone (rxn47582)
Consumed in:
- NADPH + 2 H+ + 2',7-Dihydroxy-4',5'-methylenedioxyisoflavone <=> NADP + (+)-Sophorol (rxn39855)